Candidate Homo sapiens genes, from OCR of the figure and alias matching: EGF, HGF, GDNF, EGFR, ALK, RET, IGF1R, MTOR

Caption: Activation of RTKs can result in signaling via two pathways: PI3/AKT and RAS/RAF/MEK/ERK. PI3K/AKT signaling induces cell survival, increases protein synthesis, activates glucose metabolism, and decreases apoptosis. RAS/RAF/MEK/ERK increases cellular proliferation, angiogenesis, migration, and differentiation by activating transcriptional factors in a cascade. Each ligand binds to RTK and transfers the extracellular signal to the cytosol and then, ultimately, to the nucleus. Targeted therapy using monoclonal antibody (-MAB or -IB) or TKI can block the extracellular signals which enter the cell through the RTK pathway.
Paper: Protein Tyrosine signaling and its potential therapeutic implications in carcinogenesis. Mihwa Kim, et al. Curr Pharm Des. 2017 Nov 16;23(29):4226-4246. PMC6745708, Figure 1
Pathway figure: The RTK signaling network and nodes of therapeutic blockade
